Pathway figure: Biosynthetic pathway of prodigiosin
Paper: Expression, crystallization and preliminary crystallographic data analysis of PigI, a putative l-prolyl-AMP ligase from the prodigiosin synthetic pathway in Serratia . Ning Han, et al. Acta Crystallogr F Struct Biol Commun. 2014 May 1;70(Pt 5):624-627. PMC4014333, F1
Text mining of the figure suggests these Homo sapiens genes: PIGA, PIGL, PIGH, HBM, PIGM, PIGF, PIGN, PIGC, PIGB

Caption: The biosynthetic pathway of prodigiosin. The figure is reproduced from Williamson et al. (2005).
